Uncharacterized ABC transporter ATP-binding protein yheS (yheS, Z4713, UniProt P63390)

Organism: Escherichia coli K-12 MG1655
Location: Cytoplasmic
General function: Involved in nucleotide binding
Specific function: Specific function unknown

Gene Ontology
Function: adenyl nucleotide binding; adenyl ribonucleotide binding; ATP binding; ATPase activity; binding; catalytic activity; hydrolase activity; hydrolase activity, acting on acid anhydrides; hydrolase activity, acting on acid anhydrides, in phosphorus-containing anhydrides; nucleoside binding; nucleoside-triphosphatase activity; nucleotide binding; purine nucleoside binding; pyrophosphatase activity

References
PMID 11258796, PMID 11206551